Pathway figure: Based on Network Pharmacology to Explore the Potential Bioactive Compounds and Mechanisms of Zuojin Pill for the Treatment of Ulcerative Colitis
Paper: Based on Network Pharmacology to Explore the Potential Bioactive Compounds and Mechanisms of Zuojin Pill for the Treatment of Ulcerative Colitis. Ying Wei, et al. Evid Based Complement Alternat Med. 2021;2021:7567025. PMC8416371, F10
Candidate Homo sapiens genes, from OCR of the figure and alias matching: INA, KY, TRA, FRY
Candidate Mus musculus genes, from OCR of the figure and alias matching: Ina, am, Ky, Fry

Caption: Toll-like receptor signaling pathway (KEGG). Red nodes represent the targets regulated by ZJP in UC.
